Enzyme: era
Organism: Escherichia coli
Source: iPTMnet
Note: the organism is that of the substrates

Substrates (phosphorylation sites) (1):
- era (30S ribosomal subunit maturation GTPase Era): S37 (UniProt); T36 (UniProt); PMID 8057845
